C11orf54 (Homo sapiens): relations recorded in Comparative Toxicogenomics Database
Gene-to-gene relations here were derived automatically, often by joining two papers through a shared chemical. They need not mean that one gene acts on the other.

C11orf54 has its state changed by OGA.
C11orf54 is affected by enzyme inhibitor [PMID 23301498].